Equation: (S)-1-pyrroline-5-carboxylate + malonyl-CoA + H2O + H(+) = (2S,5S)-5-carboxymethylproline + CO2 + CoA
Left side:
- (S)-1-pyrroline-5-carboxylate: CHEBI:17388; formula C5H6NO2, charge -1; SMILES O=C([O-])[C@@H]1CCC=N1
- malonyl-CoA [malonyl-CoA(5−)]: CHEBI:57384; formula C24H33N7O19P3S, charge -5; SMILES CC(C)(COP(=O)([O-])OP(=O)([O-])OC[C@H]1O[C@@H](n2cnc3c(N)ncnc32)[C@H](O)[C@@H]1OP(=O)([O-])[O-])[C@@H](O)C(=O)NCCC(=O)NCCSC(=O)CC(=O)[O-]
- H2O [water]: CHEBI:15377; formula H2O, charge 0; SMILES O
- H(+) [hydron]: CHEBI:15378; formula H, charge 1; SMILES [H+]
Right side:
- (2S,5S)-5-carboxymethylproline [(5S)-5-(carboxymethyl)-L-proline(1−)]: CHEBI:73962; formula C7H10NO4, charge -1; SMILES O=C([O-])C[C@@H]1CC[C@@H](C(=O)[O-])[NH2+]1
- CO2 [carbon dioxide]: CHEBI:16526; formula CO2, charge 0; SMILES O=C=O
- CoA [coenzyme A(4−)]: CHEBI:57287; formula C21H32N7O16P3S, charge -4; SMILES CC(C)(COP(=O)([O-])OP(=O)([O-])OC[C@H]1O[C@@H](n2cnc3c(N)ncnc32)[C@H](O)[C@@H]1OP(=O)([O-])[O-])[C@@H](O)C(=O)NCCC(=O)NCCS
Reaction SMILES (left to right): [H][C@@]1(C(=O)[O-])CCC=N1.CC(C)(COP(=O)([O-])OP(=O)([O-])OC[C@H]1O[C@@H](N2C=NC3=C2N=CN=C3N)[C@H](O)[C@@H]1OP(=O)([O-])[O-])[C@@H](O)C(=O)NCCC(=O)NCCSC(=O)CC(=O)[O-].[H]O[H].[H+]>>O=C([O-])C[C@@H]1CC[C@@H](C(=O)[O-])[NH2+]1.O=C=O.CC(C)(COP(=O)([O-])OP(=O)([O-])OC[C@H]1O[C@@H](N2C=NC3=C2N=CN=C3N)[C@H](O)[C@@H]1OP(=O)([O-])[O-])[C@@H](O)C(=O)NCCC(=O)NCCS
Status: approved, chemically balanced.

Enzymes curated in Swiss-Prot (1 proteins, 1 organisms):
- Pectobacterium carotovorum subsp. carotovorum (Erwinia carotovora subsp. carotovora): carB (Q9XB60; experimental; PMID:14625287, PMID:15595850)

Literature: PMID:15595850, PMID:14625287

Enzyme classification: EC 2.3.1.226, carboxymethylproline synthase
Cross-references: MetaCyc RXN-8947; KEGG R10485
Rhea entry RHEA:36663.
